Peptidyl-diphthamide biosynthesis in Methanoculleus marisnigri (strain ATCC 35101 / DSM 1498 / JR1)

Class: Protein modification

Member: Diphthine synthase, gene dphB (Memar_1783), UniProt A3CWF9, EC 2.1.1.98
  2-[(3S)-amino-3-carboxypropyl]-L-histidyl-[translation elongation factor 2] + 3 S-adenosyl-L-methionine = diphthine-[translation elongation factor 2] + 3 S-adenosyl-L-homocysteine + 3 H(+) [RHEA:36415]
  Function: S-adenosyl-L-methionine-dependent methyltransferase that catalyzes the trimethylation of the amino group of the modified target histidine residue in translation elongation factor 2 (EF-2), to form an intermediate called diphthine. The three successive methylation reactions represent the second step of diphthamide biosynthesis.
  Evidence for the pathway: by sequence model
